Automatic matches of the figure's words to Homo sapiens gene names (unchecked): MDM2, ATR, HBEGF, PTEN, DUSP5

Caption: This figure summarizes some of the complex interactions between p53 and the Raf/MEK/ERK and PI3K/Akt pathways. These pathways are linked by complex interactions both directly and indirectly. These interactions can result in regulation of cell cycle progression as well as apoptosis. Dotted lines indicate indirect pathways.
Paper: ROLES OF THE RAF/MEK/ERK PATHWAY IN CELL GROWTH, MALIGNANT TRANSFORMATION AND DRUG RESISTANCE. James A. McCubrey, et al. Biochim Biophys Acta. ;1773(8):1263-1284. PMC2696318, F5
Pathway figure: ROLES OF THE RAF/MEK/ERK PATHWAY IN CELL GROWTH, MALIGNANT TRANSFORMATION AND DRUG RESISTANCE
